Possible Homo sapiens genes, matched automatically to the figure's text: CFTR, TGFB1, SMAD3, AGO2

Caption: Summary of data showing TGF-β1 recruitment of miR-143 and miR-145 to RISC to destabilize CFTR mRNA and impair the corrector/potentiator-mediated rescue of F508del-CFTR. miR-143 and miR-145 are transcriptionally regulated by the canonical Smad2/3 TGF-β1 signaling pathway. Modulating the total cellular miRNA levels is not sufficient to regulate expression of CFTR. Selective RISC recruitment of the experimentally validated CFTR inhibitors, miR-143 and miR-145, by TGF-β1 destabilizes CFTR mRNA, decreases CFTR protein translation, and impairs the corrector/potentiator-mediated rescue of CFTR protein and channel function in F508del HBE cells. Predicted CFTR inhibitor, miR-154 was upregulated but not recruited to RISC by TGF-β1, and thus it is not predicted to play a role in TGF-β1-induced degradation of CFTR mRNA. ER, endoplasmic reticulum; TβR-I, TGF-β receptor I; Ago2, Argonaute2; RISC, RNA-induced silencing complex.
Paper: Transforming Growth Factor-β1 Selectively Recruits microRNAs to the RNA-Induced Silencing Complex and Degrades CFTR mRNA under Permissive Conditions in Human Bronchial Epithelial Cells. Nilay Mitash, et al. Int J Mol Sci. 2019 Oct;20(19):4933. PMC6801718, F10
Pathway figure: Summary of data showing TGFB1 recruitment of miR-143 and miR-145 to RISC to destabilize CFTR mRNA and impair the corrector/potentiator-mediated rescue of F508del-CFTR
